Variant: DRD3 mutation
KEGG variant 1814v2, Homo sapiens
Type: Loss of function
Gene: DRD3  D(3) dopamine receptor isoform a

Variations
  mutations; OmimVar: 126451

Networks
  Neuroactive ligand signaling (nt06544)

Diseases
  Schizophrenia (H01649)

References
  Crocq MA et al. Association between schizophrenia and homozygosity at the dopamine D3 receptor gene. J Med Genet 29:858-60 (1992) PMID:1362221
